KEGG pathway analysis for valine, leucine and isoleucine biosynthesis
A high-quality genome assembly of angel-wing mushroom Pleurocybella porrigens that causes acute encephalopathy. Nozomu Watanabe, et al. AMB Express. 2026;16(NA). PMC12816470, F3

KEGG pathway analysis for valine, leucine and isoleucine biosynthesis. Green cells: gene expression increased in the fruiting bodies. Pink cells: gene expression increased in the mycelia
